# polyhomeotic-like protein 2
KEGG ortholog K11457
Symbol: PHC2, EDR2

[Pathways]
  Polycomb repressive complex (map03083)

[Functional classification]
  KEGG Orthology (KO) > Brite Hierarchies > Protein families: genetic information processing > Chromosome and associated proteins
  Chromosome and associated proteins > Eukaryotic type > Histone modification proteins > Polycomb repressive complex (PRC) and associated proteins > Canonical PRC1 (PRC1.2/1.4)

[Genes in model organisms]
  Homo sapiens (human): PHC2
  Mus musculus (house mouse): Phc2
  Rattus norvegicus (rat): Phc2
  Danio rerio (zebrafish): phc2b

[References]
  Isono K et al. Mammalian polyhomeotic homologues Phc2 and Phc1 act in synergy to mediate polycomb repression of Hox genes. Mol Cell Biol 25:6694-706 (2005) PMID:16024804
